A drug

## Properties
Formula: C20H32O2
Exact mass: 304.2402
Mol weight: 304.47

## Efficacy
Anabolic, Androgen receptor agonist

## Targets
NR3C4 (AR)

## Class
Hormonal agent
DG01590  Androgen receptor agonist
DG01605  Anabolic steroid

This drug is Methandriol (INN).
KEGG drug D08196
Also called: Orabol [veterinary] (TN)

## Classification
Drug groups > Hormonal agent > DG01590  Androgen receptor agonist > DG01605  Anabolic steroid > DG01276  Methandriol
Target-based classification of drugs > Nuclear receptors > Estrogen like receptors > 3-Ketosteroid receptor > NR3C4 (AR)

## Comment
Same as: C14493
Chemical structure group: DG01276

## Cross-references
CAS: 521-10-8
PubChem: 96024886
LigandBox: D08196
NIKKAJI: J6.609E
